Benzo[a]pyrene-4,5-oxide (cpd10548) in ModelSEED biochemistry

formula C20H12O, charge 0, mass 268.0; SMILES c1ccc2c(c1)cc1c3c2ccc2cccc(c23)C2OC12; InChIKey XGZQLNASOQVQTD-UHFFFAOYSA-N

Synonyms: Benzo[a]pyrene-4,5-epoxide

KEGG C14851; MetaCyc CPD-20309

Formed in:
- NADPH + O2 + H+ + Benzpyrene => H2O + NADP + Benzo[a]pyrene-4,5-oxide (rxn04884, EC 1.14.14.1)
- (4R,5R)-benzo[a]pyrene-trans-4,5-dihydrodiol => H2O + Benzo[a]pyrene-4,5-oxide (rxn42012)
Consumed in:
- GSH + Benzo[a]pyrene-4,5-oxide <=> 4,5-Dihydro-4-hydroxy-5-S-glutathionyl-benzo[a]pyrene (rxn04886, EC 2.5.1.18)